Pathway figure: Polysaccharides modulate liver bile acids (BAs)-related signaling pathways of metabolic associated fatty liver disease (MAFLD)
Paper: Polysaccharides: The Potential Prebiotics for Metabolic Associated Fatty Liver Disease (MAFLD). Qin Guo, et al. Nutrients. 2023 Sep;15(17). PMC10489936, F4
Candidate Homo sapiens genes, from OCR of the figure and alias matching: FGF19, FGFR4, FAS, BAS

Caption: Polysaccharides modulate liver bile acids (BAs)-related signaling pathways of metabolic associated fatty liver disease (MAFLD). Polysaccharides impact the bile acid regulation in the liver: The secondary bile acids stimulate the surface TGR5 receptor on Kupffer cells, reducing pro-inflammatory factors and alleviating liver inflammation. Primary bile acids trigger the nuclear receptor FXR in hepatocytes to enhance the β-oxidation of fatty acids by up-regulating the expression of PPARα, inhibiting the expression of SREBP-1c through the SHP, thereby reducing fatty acid synthesis. By attenuating the binding between weakened FGF15/19 molecules from the intestines and the FGFR4/β-Klotho receptor complex, polysaccharides alleviate the inhibition of CYP7A1 and promote cholesterol conversion to bile acids. In addition, polysaccharides on the one hand bind to its’ autoreceptor, increasing CYP7A1 expression through the activation of the AMPK-LXR signaling pathway, on the other hand, down-regulate cholesterol synthesis through the AMPK-SREBP-2-HMGR related signaling pathway, reducing BAs absorption related transporters NTCP and OATP while increasing excretion related transporter BSEP. Abbreviations: BAs, bile acids; FXR, farnesoid X receptor; LXR, liver X receptor; TGR5, Takeda G protein-coupled receptor 5; FGF15/19, fibroblast growth factor 15/19; PPARα, peroxisome proliferator-activated receptor α; FGFR4, fibroblast growth factor receptor 4; CYP7A1, cholesterol 7α-hydroxylase; AMPK, AMP-activated protein kinase; SHP, recombinant small heterodimer partner; SREBP-1c, Sterol regulatory element-binding protein 1C; SREBP-2, Sterol regulatory element-binding protein-2; HMGR, 3-hydroxy-3-methylglutaryl-CoA reductase; NTCP, Na+-taurocholate co-transporting polypeptide; OATP, organic anion transport protein; BSEP, bile salt export pump. ↓, down-regulation after administration of polysaccharides; ↑, up-regulation after administration of polysaccharides
